MNXR201465: reaction in the MetaNetX namespace

Reaction: UDP + 3-O-(beta-D-Gal-(1->4)-beta-D-GlcNAc-(1->3)-alpha-L-Fuc)-L-seryl-[EGF-like domain protein] = UDP-alpha-D-galactose + 3-O-(N-acetyl-beta-D-glucosaminyl-(1->3)-alpha-L-fucosyl)-L-seryl-[EGF-like domain protein]
Not balanced or not checked.
Compounds:
- UDP (MNXM1102128; chebi:58223), C9H11N2O12P2, charge -3, SMILES O=C1C=CN([C@@H]2O[C@H](COP(=O)([O-])OP(=O)([O-])[O-])[C@@H](O)[C@H]2O)C(=O)N1
- 3-O-(beta-D-Gal-(1->4)-beta-D-GlcNAc-(1->3)-alpha-L-Fuc)-L-seryl-[EGF-like domain protein] (MNXM1563333; rheaG:17921)
- UDP-alpha-D-galactose (MNXM1104754; chebi:66914), C15H22N2O17P2, charge -2, SMILES O=C1C=CN([C@@H]2O[C@H](COP(=O)([O-])OP(=O)([O-])O[C@H]3O[C@H](CO)[C@H](O)[C@H](O)[C@H]3O)[C@@H](O)[C@H]2O)C(=O)N1
- 3-O-(N-acetyl-beta-D-glucosaminyl-(1->3)-alpha-L-fucosyl)-L-seryl-[EGF-like domain protein] (MNXM1563332; rheaG:17920)

The same reaction in each source database:
- Rhea 70515: 3-O-(N-acetyl-beta-D-glucosaminyl-(1->3)-alpha-L-fucosyl)-L-seryl-[EGF-like domain protein] + UDP-alpha-D-galactose = 3-O-(beta-D-Gal-(1->4)-beta-D-GlcNAc-(1->3)-alpha-L-Fuc)-L-seryl-[EGF-like domain protein] + UDP + H(+)
